Pathway figure: 13C metabolic flux analysis and RNASeq explain the overflow metabolism
Paper: A single Gal4-like transcription factor activates the Crabtree effect in Komagataella phaffii. Özge Ata, et al. Nat Commun. 2018;9:4911. PMC6249229, Fig. 5
Possible Homo sapiens genes, matched automatically to the figure's text: ENO1, HK2, CIT, PDA1, SQSTM1, ACO1, MAL, TAL2, TAL1, MDH1

Caption: 13C metabolic flux analysis and RNASeq explain the overflow metabolism. Glycolysis and fermentation correlate with pathway gene upregulation in the CRA1 overexpression strain. Absolute specific flux rates per carbon atom (C-mmol g−1h −1) of control, CRA1 overexpression and Δcra1 strains are given from top to bottom. For reversible fluxes, only net fluxes are shown. Gene names of the corresponding reactions are colored green for transcriptionally upregulated, and black for unregulated genes in the CRA1 overexpression strain compared to the control. The insert table displays the respective log2 fold changes and adjusted p-values. NA means data did not meet filter criteria for p-value calculation (see Methods). Mean values of triplicate experiments for the control, overexpression and knock-out K. phaffii strains are presented. ± represents the standard deviation. Values of each reaction refer to the total number of carbon atoms involved in this reaction. For clarity of the figure, fluxes to CO2 are not shown
